Levamisole
Rattus norvegicus, Comparative Toxicogenomics Database, MeSH D007978

Levamisole results in increased expression of mRNA:
- Ifng (PMID 10886398)

Levamisole results in increased expression of protein:
- Ifng (PMID 10886398)

Levamisole results in decreased expression of mRNA:
- Il4 (PMID 10886398)

Interactions in context:
- Levamisole inhibits the reaction [Mercuric Chloride results in increased expression of IL4 mRNA] (PMID 10886398)

Effects on cell and tissue processes:
- Levamisole results in decreased membrane lipid catabolic process, in Microsomes, Liver (PMID 2116696)
- Levamisole results in increased regulation of cytokine production involved in immune response, in Serum (PMID 10886398)
